metabotropic glutamate receptor 7
KEGG ortholog K04609
Symbol: GRM7

## Pathways
- Phospholipase D signaling pathway (map04072)
- Neuroactive ligand-receptor interaction (map04080)
- Neuroactive ligand signaling (map04082)
- Glutamatergic synapse (map04724)

## Diseases
- Neurodevelopmental disorder with glutamatergic synapse dysfunction (H02705)
- Neurodevelopmental disorder with seizures, hypotonia, and brain imaging abnormalities (H02886)

## Functional classification
- KEGG Orthology (KO) > Brite Hierarchies > Protein families: metabolism > Protein phosphatases and associated proteins
- KEGG Orthology (KO) > Brite Hierarchies > Protein families: signaling and cellular processes > G protein-coupled receptors
- Protein phosphatases and associated proteins > Protein serine/threonine phosphatases > Phosphoprotein phosphatases (PPPs) > Protein phosphatase-1 > PP1-interacting proteins (PIPs)
- G protein-coupled receptors > Metabotropic glutamate receptor family > Glutamate (metabotropic)

## Genes in model organisms
- Homo sapiens (human): GRM7
- Mus musculus (house mouse): Grm7
- Rattus norvegicus (rat): Grm7
- Danio rerio (zebrafish): grm7

## Cross-references
- GO: 0001642

## References
- Makoff A et al. Human metabotropic glutamate receptor type 7: molecular cloning and mRNA distribution in the CNS. Brain Res Mol Brain Res 40:165-70 (1996) PMID:8840028
